Organism: Homo sapiens

Subunits:
Gamma-secretase subunit APH-1A (APH1A, UniProt Q96BI3). Essential subunit of the gamma-secretase complex, an endoprotease complex that catalyzes the intramembrane cleavage of integral proteins such as Notch receptors and APP (beta-amyloid precursor protein). It probably represents a stabilizing cofactor for the presenilin homodimer that promotes the formation of a stable complex.
Nicastrin (NCSTN, UniProt Q92542). Essential subunit of the gamma-secretase complex, an endoprotease complex that catalyzes the intramembrane cleavage of integral membrane proteins such as Notch receptors and APP (beta-amyloid precursor protein). It probably represents a stabilizing cofactor required for the assembly of the gamma-secretase complex.
Presenilin-2 (PSEN2, UniProt P49810), EC 3.4.23.-. Probable catalytic subunit of the gamma-secretase complex, an endoprotease complex that catalyzes the intramembrane cleavage of integral membrane proteins such as Notch receptors and APP (beta-amyloid precursor protein). Requires the other members of the gamma-secretase complex to have a protease activity. May play a role in intracellular signaling and gene expression or in linking chromatin to the nuclear membrane. May function in the cytoplasmic partitioning of proteins.
Gamma-secretase subunit PEN-2 (PSENEN, UniProt Q9NZ42). Essential subunit of the gamma-secretase complex, an endoprotease complex that catalyzes the intramembrane cleavage of integral membrane proteins such as Notch receptors and APP (beta-amyloid precursor protein). Probably represents the last step of maturation of gamma-secretase, facilitating endoproteolysis of presenilin and conferring gamma-secretase activity.

Enzyme or complex: Gamma-secretase complex (APH1A, PSEN2, PSENEN, NCSTN)